Reaction: L-alanine (MNXM1105732) + CO2 (MNXM13) = L-aspartate (MNXM1364497) + H(+) (MNXM1)
Mass and charge balanced.
Compounds:
- L-alanine (MNXM1105732; chebi:57972), C3H7NO2, charge 0, SMILES C[C@H]([NH3+])C(=O)[O-]
- CO2 (MNXM13; chebi:16526), CO2, charge 0, SMILES O=C=O
- L-aspartate (MNXM1364497; chebi:29991), C4H6NO4, charge -1, SMILES [NH3+][C@@H](CC(=O)[O-])C(=O)[O-]
- H(+) (MNXM1; mnx:PROTON), H, charge 1, SMILES [H+]

The same reaction in each source database:
- BiGG: L-Alanine + CO2 CO2 = L-Aspartate + H+
- KEGG: L-Aspartate <=> L-Alanine + CO2
- MetaCyc: L-aspartate + H+ => L-alanine + CO2
- Rhea: L-aspartate + H(+) = L-alanine + CO2
- SABIO-RK: L-Aspartate = L-Alanine + CO2
- ModelSEED: L-Aspartate + H+ = CO2 + L-Alanine
- VMH: h + L-aspartate => Carbon dioxide + L-alanine

Names: Aspartate 4-decarboxylase; L-aspartate 4-carboxy-lyase (L-alanine-forming); L-Aspartate 4-carboxy-lyase; L-aspartate 4-carboxy-lyase; L-aspartate beta-decarboxylase; L-cysteine sulfinate acid desulfinase; R00397; aminomalonic decarboxylase; aspartate 4-decarboxylase; aspartate beta-decarboxylase; aspartate omega-decarboxylase; aspartic beta-decarboxylase; aspartic omega-decarboxylase; cysteine sulfinic desulfinase; desulfinase; cystathionine gamma-lyase
EC numbers: 4.1.1.12 (aspartate 4-decarboxylase); 4.4.1.1 (cystathionine gamma-lyase)
Source identifiers: BiGG ASP4DC, KEGG R00397, MetaCyc ASPARTATE-4-DECARBOXYLASE-RXN, Rhea 12621, SABIO-RK 858, ModelSEED rxn00279, VMH ASP4DC, VMH ASP4DCi
MetaNetX MNXR96078
